Organism: Pseudomonas aeruginosa PAO1
Location: Cytoplasmic Membrane

Gene Ontology
Component: integral component of membrane

Protein: probable transporter (PA0786)